Reaction: malonyl-CoA:(S)-1-pyrroline-5-carboxylate malonyltransferase (cyclizing)
KEGG reaction R10485

## Equation
Malonyl-CoA + (S)-1-Pyrroline-5-carboxylate + H2O <=> CoA + (2S,5S)-trans-Carboxymethylproline + CO2

## Compounds
  H2O (C00001, H2O)
  CoA (C00010, C21H36N7O16P3S)
  CO2 (C00011, CO2)
  Malonyl-CoA (C00083, C24H38N7O19P3S)
  (S)-1-Pyrroline-5-carboxylate (C03912, C5H7NO2)
  (2S,5S)-trans-Carboxymethylproline (C17366, C7H11NO4)

## Substrate-product pairs
  CoA / Malonyl-CoA (RC00004)
  (S)-1-Pyrroline-5-carboxylate / (2S,5S)-trans-Carboxymethylproline (RC03182)

## Pathways
  Carbapenem biosynthesis (map00332)
  Metabolic pathways (map01100)
  Biosynthesis of secondary metabolites (map01110)

## Modules
  Carbapenem-3-carboxylate biosynthesis, pyrroline-5-carboxylate + malonyl-CoA => carbapenem-3-carboxylate (M00675)

## Enzymes
  carboxymethylproline synthase (EC 2.3.1.226)

## Orthologs
  carboxymethylproline synthase (cpmB, carB, K18317)
  carboxymethylproline synthase (thnE, K18583)

## Cross-references
  RHEA: 36666
